Glucans
Bathymodiolus azoricus, Comparative Toxicogenomics Database, MeSH D005936

Glucans results in increased phosphorylation of protein:
- MAPK1, MAPK3, MAPK8 (PMID 19041413)
